MNXR176559: RXN-13017.c

Reaction: NADP(+) + N-hydroxy-L-dihomomethionine + H2O = L-dihomomethionine + O2 + NADPH
Mass and charge balanced.
Compounds:
- NADP(+) (MNXM5; chebi:58349), C21H25N7O17P3, charge -3, SMILES NC(=O)C1=CC=C[N+]([C@@H]2O[C@H](COP(=O)([O-])OP(=O)([O-])OC[C@H]3O[C@@H](N4C=NC5=C4N=CN=C5N)[C@H](OP(=O)([O-])[O-])[C@@H]3O)[C@@H](O)[C@H]2O)=C1
- N-hydroxy-L-dihomomethionine (MNXM736763; chebi:134664), C7H14NO3S, charge -1, SMILES CSCCCC[C@H](NO)C(=O)[O-]
- H2O (WATER; mnx:WATER), H2O, charge 0, SMILES [H]O[H]
- L-dihomomethionine (MNXM730703; chebi:134632), C7H15NO2S, charge 0, SMILES CSCCCC[C@H]([NH3+])C(=O)[O-]
- O2 (MNXM735438; chebi:15379), O2, charge 0, SMILES O=O
- NADPH (MNXM738702; chebi:57783), C21H26N7O17P3, charge -4, SMILES NC(=O)C1=CN([C@@H]2O[C@H](COP(=O)([O-])OP(=O)([O-])OC[C@H]3O[C@@H](N4C=NC5=C4N=CN=C5N)[C@H](OP(=O)([O-])[O-])[C@@H]3O)[C@@H](O)[C@H]2O)C=CC1
EC numbers: 1.14.13.-

The same reaction in each source database:
- ModelSEED rxn23319 (RXN-13017.c): NADPH + O2 + Dihomomethionine = H2O + NADP + N-hydroxydihomomethionine
